RNF31 (ring finger protein 31)
Signalling relations curated in SPIKE. Organism: Homo sapiens.

Interacts with: GFI1B (IP) [PMID 16713569]; ATXN1 (IP) [PMID 16713569]; RBCK1 [PMID 17006537]; ATN1 (IP) [PMID 16713569]